Organism: Gallus gallus
Source: PhosphoSitePlus kinase-substrate dataset
Notation: residue and position, then seven residues on each side, with modifiable residues in lower case

Substrates (1):
- MYLK (myosin light chain kinase): S1749 RAIGRLSsMAMISGM (in vitro, human kinase)

Kinase: PRKAA1 (protein kinase AMP-activated catalytic subunit alpha 1)
